Text mining of the figure suggests these Homo sapiens genes: BCAT1, RHEB, HIF1A, RPS6KB1, TFEB, ULK1, POLDIP3

Caption: Intracellular metabolic pathways of BCAAs and the mTORC1 signaling pathway. In addition to participating in the TCA cycle to supply energy to cells, BCAAs activate mTORC1 and promote lysosomal mTORC1 localization tumorigenesis
Paper: Targeting pivotal amino acids metabolism for treatment of leukemia. Jiankun Hong, et al. Heliyon. 2024 Dec 15;10(23). PMC11626780, F6
Pathway figure: Intracellular metabolic pathways of BCAAs and the mTORC1 signaling pathway
